MNXR163384: octanoyl-CoA:2-aminobenzoylacetate octanoyltransferase

Reaction: L-cysteinyl group + 1-(2-aminophenyl)decane-1,3-dione + CO2 = (2-aminobenzoyl)acetate + S-Octanoyl-L-cysteinyl-protein
Not balanced or not checked.
EC numbers: 2.3.1.230 (2-heptyl-4(1H)-quinolone synthase)

The same reaction in each source database:
- KEGG R11589 (octanoyl-CoA:2-aminobenzoylacetate octanoyltransferase): S-Octanoyl-L-cysteinyl-protein + (2-Aminobenzoyl)acetate <=> 1-(2-Aminophenyl)decane-1,3-dione + CO2 + L-Cysteinyl-protein
